EC 4.6.1.1: adenylate cyclase (BRENDA) (part 24 of 25)
Reaction: ATP = 3',5'-cyclic AMP + diphosphate

Names used (continued):
- adenylyl cyclase; further papers [Guo 2004, Chen-Goodspeed 2005, Mou 2005, Ketkar 2006, Tews 2005, Ueno 2008, Kamerewerd 2008, Strait 2010, Moen 2010, Macdougall 2009, Suryanarayana 2009, Werthmann 2009, Mato 2010, Tupal 2010, Rotte 2009, Taylor 2010, Hasanuzzaman 2010, Blount 2010, Derkach 2010, Fuss 2010, Geduhn 2011, Erdorf 2011, Pinto 2011, Heindorff 2012, Balfanz 2012]
- adenylyl cyclase; further papers [Selwa 2014, Nikolic 2013, Topal 2012, Barott 2013]
- adenylyl cyclase 1; Mus musculus, Rattus norvegicus [Moulder 2008]
- adenylyl cyclase 2; Rattus norvegicus, Mus musculus [Nawoschik 2007, Baragli 2008]
- adenylyl cyclase 5; Mus musculus [Baragli 2008]
- adenylyl cyclase 6 (isoform); Mus musculus [Sugano 2011]
- adenylyl cyclase 8; Mus musculus, Rattus norvegicus [Moulder 2008]
- adenylyl cyclase 9; Mus musculus [Antoni 2006]
- adenylyl cyclase toxin; Bordetella pertussis [Guo 2008]
- adenylyl cyclase type 1; Mus musculus [Watts 2007, Conti 2007]
- adenylyl cyclase type 5; Mus musculus [Kim 2006, Vatner 2009]
- adenylyl cyclase type 6; Rattus norvegicus [Gao 2011]
- adenylyl cyclase type 8; Mus musculus, Rattus norvegicus [Conti 2007, Martin 2009]
- adenylyl cyclase type V; Mus musculus [Ortiz-Capisano 2007a]
- adenylyl cyclase type VI; Mus musculus, Homo sapiens [Ortiz-Capisano 2007a, Gao 2008a, Sakihama 2008]
- adenylyl cyclase VI; Mus musculus [Lai 2008]
- adenylyl cyclase VII; Homo sapiens [Jiang 2008]
- adenylyl cyclase, type-V; Mus musculus [Ortiz-Capisano 2007b]
- adenylyl cyclase, type-VI; Mus musculus [Ortiz-Capisano 2007b]
- adenylyl cyclase-5; Mus musculus [Kim 2008]
- adenylyl cyclase-beta; Plasmodium falciparum [Salazar 2012]
- adenylyl cyclase-V; Mus musculus [Ortiz-Capisano 2007b]
- adenylyl cyclases 1; Mus musculus [Zachariou 2008]
- adenylyl cyclases 8; Mus musculus [Zachariou 2008]
- Amac3; Apis mellifera [Wachten 2006]
- ATP-diphosphate-lyase cyclizing; Euglena gracilis, Solanum tuberosum, Nicotiana tabacum, Medicago sativa, Bryum argenteum [Lomovatskaya 2008]
- ATP-pyrophosphate lyase cyclizing; Tetrahymena pyriformis [Derkach 2010]
- bacterial photoactivated adenylyl cyclase; Beggiatoa sp. [Stierl 2011]
- BGP_1043; Beggiatoa sp. PS [Lindner 2017]
- bPAC; Beggiatoa sp. [Stierl 2011]
- Ca(II)- and calmodulin-dependent adenylyl cyclase edema factor; Bacillus anthracis [Spangler 2008]
- Ca-stimulated type 8 adenylyl cyclase; Mus musculus [Zhang 2008]
- Ca2+-calmodulin stimulated adenylyl cyclase type 8; Mus musculus, Rattus norvegicus [Martin 2009]
- Ca2+-dependent adenylyl cyclase; Mus musculus, Rattus norvegicus [Moulder 2008]
- Ca2+/calmodulin-stimulated adenylyl cyclase 1; Mus musculus [Wang 2008]
- calcium-sensitive adenylyl cyclase; Mus musculus [Krishnan 2008]
- calcium-stimulated adenylyl cyclase; Mus musculus [Wang 2008]
- class I AC; Escherichia coli, Yersinia enterocolitica, Pseudomonas sp., Yersinia sp., Escherichia sp., Haemophilus sp. [Linder 2006, Sinha 2007]
- class I adenylate cyclase; Escherichia coli [Linder 2008]
- class II AC; Pseudomonas aeruginosa, Bordetella pertussis, Bacillus anthracis [Linder 2006, Sinha 2007]
- class III AC; Drosophila melanogaster, Sinorhizobium meliloti, Chlamydomonas reinhardtii, Mus musculus, Rattus norvegicus, Saccharomyces cerevisiae, Trypanosoma brucei, Dictyostelium discoideum, Schizosaccharomyces pombe, Caenorhabditis elegans, Myxococcus xanthus, Arthrospira platensis, Ustilago maydis, Chloroflexus aurantiacus, Mycobacterium tuberculosis, Nostoc sp. PCC 7120 = FACHB-418, Canis lupus familiaris, Caulobacter vibrioides [Linder 2006, Findeisen 2007, Sinha 2007]
- class III adenylate cyclase; Arthrospira platensis, Mycobacterium tuberculosis [Schlicker 2008, Guo 2009]
- class III adenylyl cyclase; Drosophila melanogaster, Sinorhizobium meliloti, Chlamydomonas reinhardtii, Mus musculus, Rattus norvegicus, Saccharomyces cerevisiae, Euglena gracilis, Pseudomonas aeruginosa, Trypanosoma brucei, Dictyostelium discoideum, Schizosaccharomyces pombe, Caenorhabditis elegans, Myxococcus xanthus, Arthrospira platensis, Ustilago maydis, Chloroflexus aurantiacus, Mycobacterium tuberculosis, Nostoc sp. PCC 7120 = FACHB-418, Mycolicibacterium smegmatis, Mycobacterium avium, Mycobacterium leprae, Streptomyces coelicolor, Brevibacterium sp., Mycobacterium tuberculosis variant bovis, Mycobacterium marinum, Mycobacterium avium subsp. paratuberculosis [Linder 2006, Shenoy 2006]
- class IIIb AC; Euglena gracilis, Pseudomonas aeruginosa [Linder 2006]
- class IV AC; Yersinia pestis, Aeromonas hydrophila, Vibrio parahaemolyticus [Gallagher 2006, Sinha 2007]
- class IV adenylyl cyclase; Yersinia pestis [Smith 2006, Gallagher 2011]
- class IVadenylyl cyclase; Yersinia pestis [Gallagher 2006]
- class V AC; Prevotella ruminicola [Sinha 2007]
- class VI AC; Rhizobium etli [Sinha 2007]
- Cya; Escherichia coli, Bordetella pertussis, Pocillopora damicornis, Acropora digitifera [Linder 2008, Sotomayor Perez 2010, Selwa 2014, Barott 2013]
- Cya1; Synechocystis sp. PCC 6803, Synechocystis sp., Sinorhizobium meliloti [Masuda 2004, Masuda 2005, Hammer 2006, Sinha 2007]
- CyaA; Bordetella pertussis, Myxococcus xanthus, Bordetella bronchiseptica, Bordetella sp. [Lawrence 2002, Linder 2006, Goettle 2007, Sinha 2007, Ohnishi 2008, Paccani 2008, Buboltz 2008, Guo 2008, Kamanova 2008, Cheung 2009, Geduhn 2011]
- CyaA toxin (causative agent of whooping cough); Bordetella pertussis [Gallay 2004]
- CyaB; Pseudomonas aeruginosa [Fulcher 2010, Topal 2012]
- cyaB1; Anabaena sp., Nostoc sp. PCC 7120 = FACHB-418 [Kanacher 2002, Tada 2001, Linder 2006, Linder 2007]
- CyaB1 adenylyl cyclase; Anabaena sp. [Hammer 2006]
- CyaB2; Nostoc sp. PCC 7120 = FACHB-418 [Linder 2006]
- cyaC; Rhizobium etli, Arthrospira platensis, Nostoc sp. PCC 7120 = FACHB-418, Nostoc punctiforme [Tellez-Sosa 2002, Steegborn 2005, Linder 2006, Chapman 2007, Sinha 2007, Schlicker 2008]
- CyaG; Arthrospira platensis [Kasahara 2001]
- Cyr1p; Candida albicans [Xu 2008]
- Edema factor; Bacillus anthracis [Gupta 2006, Guo 2004, Sinha 2007]
- ExoY; Pseudomonas aeruginosa [Yahr 1998]
- G protein-regulated adenylyl cyclase; Mammalia, Mus musculus [Sadana 2009]
- GRESAG 4.1; Trypanosoma brucei [Sinha 2007]
- GRESAG 4.3; Trypanosoma brucei [Sinha 2007]
- GRESAG4.1; Trypanosoma brucei [Bieger 2000]
- group 1 adenylyl cyclase; Apis mellifera [Wachten 2006]
- IIC2; Rattus norvegicus [Sinha 2007]
- ion-channel adenylyl cyclase; Plasmodium falciparum [Weber 2003]
- Ma1120; Mycobacterium avium [Shenoy 2005]
- Ma1120 (functional orthologue of Rv1120c); Mycobacterium avium [Shenoy 2006]
- mAC (C1 domain of type V mAC (VC1)); Canis lupus familiaris [Mou 2006]
- mAC (C2 domain of type II mAC (IIC2)); Rattus norvegicus [Mou 2006]
- MAP0426c; Mycobacterium avium subsp. paratuberculosis [Shenoy 2006]
- MAP1279c; Mycobacterium avium subsp. paratuberculosis [Shenoy 2006]
- MAP1318c; Mycobacterium avium subsp. paratuberculosis [Shenoy 2006]
- MAP1357; Mycobacterium avium subsp. paratuberculosis [Shenoy 2006]
- MAP2079; Mycobacterium avium subsp. paratuberculosis [Shenoy 2006]
- MAP2250c; Mycobacterium avium subsp. paratuberculosis [Shenoy 2006]
- MAP2440; Mycobacterium avium subsp. paratuberculosis [Shenoy 2006]
- MAP2507c; Mycobacterium avium subsp. paratuberculosis [Shenoy 2006]
- MAP2672 (functional orthologue of Rv1120c); Mycobacterium avium subsp. paratuberculosis [Shenoy 2006]
- MAP2695c; Mycobacterium avium subsp. paratuberculosis [Shenoy 2006]
- MAP3844; Mycobacterium avium subsp. paratuberculosis [Shenoy 2006]
- MAP4266; Mycobacterium avium subsp. paratuberculosis [Shenoy 2006]
- membrane adenylyl cyclase; Rattus norvegicus, Canis lupus familiaris [Mou 2006]
- ML1399 (Rv1647 orthologue); Mycobacterium leprae [Shenoy 2006]
- MM0123; Mycobacterium marinum [Shenoy 2006]
- MM0157; Mycobacterium marinum [Shenoy 2006]
- MM0286; Mycobacterium marinum [Shenoy 2006]
- MM0666; Mycobacterium marinum [Shenoy 2006]
- MM0730; Mycobacterium marinum [Shenoy 2006]
- MM0935; Mycobacterium marinum [Shenoy 2006]
- MM1414; Mycobacterium marinum [Shenoy 2006]
- MM2428; Mycobacterium marinum [Shenoy 2006]
- MM2454; Mycobacterium marinum [Shenoy 2006]
- MM2550; Mycobacterium marinum [Shenoy 2006]
- MM2962; Mycobacterium marinum [Shenoy 2006]
- MM3042; Mycobacterium marinum [Shenoy 2006]
- MM3043; Mycobacterium marinum [Shenoy 2006]
- MM3257; Mycobacterium marinum [Shenoy 2006]
- MM3505; Mycobacterium marinum [Shenoy 2006]
- MM3522; Mycobacterium marinum [Shenoy 2006]
- MM3640; Mycobacterium marinum [Shenoy 2006]
- MM3755; Mycobacterium marinum [Shenoy 2006]
- MM3757; Mycobacterium marinum [Shenoy 2006]
- MM3795; Mycobacterium marinum [Shenoy 2006]
- MM4078; Mycobacterium marinum [Shenoy 2006]
- MM4079; Mycobacterium marinum [Shenoy 2006]
- MM4080; Mycobacterium marinum [Shenoy 2006]
- MM4120; Mycobacterium marinum [Shenoy 2006]
- MM4173; Mycobacterium marinum [Shenoy 2006]
- MM4340; Mycobacterium marinum [Shenoy 2006]
- MM4370; Mycobacterium marinum [Shenoy 2006]
- MM4438; Mycobacterium marinum [Shenoy 2006]
- MM5137; Mycobacterium marinum [Shenoy 2006]
- MM5254; Mycobacterium marinum [Shenoy 2006]
- MM5257; Mycobacterium marinum [Shenoy 2006]
- MSMEG0218; Mycolicibacterium smegmatis [Shenoy 2006]
- MSMEG0536; Mycolicibacterium smegmatis [Shenoy 2006]
- MSMEG3253; Mycolicibacterium smegmatis [Shenoy 2006]
- MSMEG3579; Mycolicibacterium smegmatis [Shenoy 2006]
- MSMEG3786; Mycolicibacterium smegmatis [Shenoy 2006]
- MSMEG4282; Mycolicibacterium smegmatis [Shenoy 2006]
- MSMEG4472; Mycolicibacterium smegmatis [Shenoy 2006]
- MSMEG4909; Mycolicibacterium smegmatis [Shenoy 2006]
- MSMEG5003; Mycolicibacterium smegmatis [Shenoy 2006]
- MSMEG6117; Mycolicibacterium smegmatis [Shenoy 2006]
- Oscil6304_3613; Oscillatoria acuminata [Ohki 2016]
- PAC; Euglena gracilis [Zhou 2016]
- particulate adenylyl cyclase; Strongylocentrotus purpuratus [Beltran 2007]
- PfACalpha; Plasmodium falciparum [Muhia 2003]
- pituitary adenylate cyclase; Macaca fascicularis, Callithrix jacchus [Jolivel 2009]
- PleD; Caulobacter vibrioides [Sinha 2007]
- Rv0386; Mycobacterium tuberculosis [Shenoy 2006]
- Rv0891c; Mycobacterium tuberculosis [Shenoy 2006]
- Rv1120c; Mycobacterium tuberculosis [Shenoy 2006]
- Rv1264; Mycobacterium tuberculosis [Tews 2005, Linder 2006, Shenoy 2006, Findeisen 2007, Sinha 2007]
- Rv1318c; Mycobacterium tuberculosis [Shenoy 2006]
- Rv1319c; Mycobacterium tuberculosis [Shenoy 2006]
- Rv1320c; Mycobacterium tuberculosis [Shenoy 2006]
- Rv1358; Mycobacterium tuberculosis [Shenoy 2006]
- Rv1359; Mycobacterium tuberculosis [Shenoy 2006]
- Rv1625c; Mycobacterium tuberculosis [Reddy 2001, Ketkar 2006, Linder 2006, Shenoy 2006, Sinha 2007]
- Rv1647; Mycobacterium tuberculosis [Shenoy 2006]
- Rv1900c; Mycobacterium tuberculosis [Linder 2006, Shenoy 2006, Sinha 2007]
- Rv2212; Mycobacterium tuberculosis [Abdel Motaal 2006, Shenoy 2006]
- Rv2435c; Mycobacterium tuberculosis [Shenoy 2006]
- Rv2488c; Mycobacterium tuberculosis [Shenoy 2006]
- Rv3645; Mycobacterium tuberculosis [Linder 2006, Shenoy 2006]
- Ry1625c; Mycobacterium tuberculosis [Shenoy 2003]

References:
[Bieger 2000] Bieger, B.; Essen, L.O. Crystallization and preliminary X-ray analysis of the catalytic domain of the adenylate cyclase GRESAG4.1 from Trypanosoma brucei (2000), Acta Crystallogr. Sect. D, 56, 359-362.
[Weber 2003] Weber, J.H.; Vishnyakov, A.; Hambach, K.; Schultz, A.; Schultz, J.E.; Linder, J.U. Adenylyl cyclases from Plasmodium, Paramecium and Tetrahymena are novel ion channel/enzyme fusion proteins (2003), Cell. Signal., 16, 115-125.
[Kanacher 2002] Kanacher, T.; Schultz, A.; Linder, J.U.; Schultz, J.E. A GAF-domain-regulated adenylyl cyclase from Anabaena is a self-activating cAMP switch (2002), EMBO J., 21, 3672-3680.
[Gallay 2004] Gallay, J.; Vincent, M.; Li de la Sierra, I.M.; Munier-Lehmann, H.; Renouard, M.; Sakamoto, H.; Barzu, O.; Gilles, A.M. Insight into the activation mechanism of Bordetella pertussis adenylate cyclase by calmodulin using fluorescence spectroscopy (2004), Eur. J. Biochem., 271, 821-833.
[Shenoy 2003] Shenoy, A.R.; Srinivasan, N.; Subramaniam, M.; Visweswariah, S.S. Mutational analysis of the Mycobacterium tuberculosis Rv1625c adenylyl cyclase: residues that confer nucleotide specificity contribute to dimerization (2003), FEBS Lett., 545, 253-259.
[Tellez-Sosa 2002] Tellez-Sosa, J.; Soberon, N.; Vega-Segura, A.; Torres-Marquez, M.E.; Cevallos, M.A. The Rhizobium etli cyaC product: characterization of a novel adenylate cyclase class (2002), J. Bacteriol., 184, 3560-3568.
[Kasahara 2001] Kasahara, M.; Unno, T.; Yashiro, K.; Ohmori, M. CyaG, a novel cyanobacterial adenylyl cyclase and a possible ancestor of mammalian guanylyl cyclases (2001), J. Biol. Chem., 276, 10564-10569.
[Reddy 2001] Reddy, S.K.; Kamireddi, M.; Dhanireddy, K.; Young, L.; Davis, A.; Reddy, P.T. Eukaryotic-like adenylyl cyclases in Mycobacterium tuberculosis H37Rv: cloning and characterization (2001), J. Biol. Chem., 276, 35141-35149.
[Lawrence 2002] Lawrence, A.J.; Coote, J.G.; Kazi, Y.F.; Lawrence, P.D.; MacDonald-Fyall, J.; Orr, B.M.; Parton, R.; Riehle, M.; Sinclair, J.; Young, J.; Price, N.C. A direct pyrophosphatase-coupled assay provides new insights into the activation of the secreted adenylate cyclase from Bordetella pertussis by calmodulin (2002), J. Biol. Chem., 277, 22289-22296.
[Muhia 2003] Muhia, D.K.; Swales, C.A.; Eckstein-Ludwig, U.; Saran, S.; Polley, S.D.; Kelly, J.M.; Schaap, P.; Krishna, S.; Baker, D.A. Multiple splice variants encode a novel adenylyl cyclase of possible plastid origin expressed in the sexual stage of the malaria parasite Plasmodium falciparum (2003), J. Biol. Chem., 278, 22014-22022.
[Tada 2001] Tada, T.; Sekimoto, H.; Ohmori, M. Biochemical characterization of an adenylate cyclase, CyaB1, in the cyanobacterium Anabaena sp. strain PCC 7120 (2001), J. Plant Res., 114, 387-394.
[Gupta 2006] Gupta, M.; Alam, S.; Bhatnagar, R. Kinetic characterization and ligand binding studies of His351 mutants of Bacillus anthracis adenylate cyclase (2006), Arch. Biochem. Biophys., 446, 28-34.
[Shenoy 2005] Shenoy, A.R.; Srinivas, A.; Mahalingam, M.; Visweswariah, S.S. An adenylyl cyclase pseudogene in Mycobacterium tuberculosis has a functional ortholog in Mycobacterium avium (2005), Biochimie, 87, 557-563.
[Masuda 2004] Masuda, S.; Ono, T.a. Biochemical characterization of the major adenylyl cyclase, Cya1, in the cyanobacterium Synechocystis sp. PCC 6803 (2004), FEBS Lett., 577, 255-258.
[Masuda 2005] Masuda, S.; Ono, T.a. Adenylyl cyclase activity of Cya1 from the cyanobacterium Synechocystis sp. strain PCC 6803 is inhibited by bicarbonate (2005), J. Bacteriol., 187, 5032-5035.
[Guo 2004] Guo, Q.; Shen, Y.; Zhukovskaya, N.L.; Florian, J.; Tang, W.J. Structural and Kinetic Analyses of the Interaction of Anthrax Adenylyl Cyclase Toxin with Reaction Products cAMP and Pyrophosphate (2004), J. Biol. Chem., 279, 29427-29435.
[Chen-Goodspeed 2005] Chen-Goodspeed, M.; Lukan, A.N.; Dessauer, C.W. Modeling of Gas and Gai Regulation of Human Type V and VI Adenylyl Cyclase (2005), J. Biol. Chem., 280, 1808-1816.
[Steegborn 2005] Steegborn, C.; Litvin, T.N.; Hess, K.C.; Capper, A.B.; Taussig, R.; Buck, J.; Levin, L.R.; Wu, H. A novel mechanism for adenylyl cyclase inhibition from the crystal structure of its complex with catechol estrogen (2005), J. Biol. Chem., 280, 31754-31759.
[Mou 2005] Mou, T.C.; Gille, A.; Fancy, D.A.; Seifert, R.; Sprang, S.R. Structural basis for the inhibition of mammalian membrane adenylyl cyclase by 2 '(3')-O-(N-methylanthraniloyl)-guanosine 5 '-triphosphate (2005), J. Biol. Chem., 280, 7253-7261.
[Ketkar 2006] Ketkar, A.D.; Shenoy, A.R.; Ramagopal, U.A.; Visweswariah, S.S.; Suguna, K. A Structural Basis for the Role of Nucleotide Specifying Residues in Regulating the Oligomerization of the Rv1625c Adenylyl Cyclase from M. tuberculosis (2006), J. Mol. Biol., 356, 904-916.
[Yahr 1998] Yahr, T.L.; Vallis, A.J.; Hancock, M.K.; Barbieri, J.T.; Frank, D.W. ExoY, an adenylate cyclase secreted by the Pseudomonas aeruginosa type III system (1998), Proc. Natl. Acad. Sci. USA, 95, 13899-13904.
[Tews 2005] Tews, I.; Findeisen, F.; Sinning, I.; Schultz, A.; Schultz, J.E.; Linder, J.U. The Structure of a pH-Sensing Mycobacterial Adenylyl Cyclase Holoenzyme (2005), Science, 308, 1020-1023.
[Smith 2006] Smith, N.; Kim, S.K.; Reddy, P.T.; Gallagher, D.T. Crystallization of the class IV adenylyl cyclase from Yersinia pestis (2006), Acta Crystallogr. Sect. F, 62, 200-204.
[Beltran 2007] Beltran, C.; Vacquier, V.D.; Moy, G.; Chen, Y.; Buck, J.; Levin, L.R.; Darszon, A. Particulate and soluble adenylyl cyclases participate in the sperm acrosome reaction (2007), Biochem. Biophys. Res. Commun., 358, 1128-1135.
[Hammer 2006] Hammer, A.; Hodgson, D.R.; Cann, M.J. Regulation of prokaryotic adenylyl cyclases by CO2 (2006), Biochem. J., 396, 215-218.
[Linder 2006] Linder, J.U. Class III adenylyl cyclases: molecular mechanisms of catalysis and regulation (2006), Cell. Mol. Life Sci., 63, 1736-1751.
[Abdel Motaal 2006] Abdel Motaal, A.; Tews, I.; Schultz, J.E.; Linder, J.U. Fatty acid regulation of adenylyl cyclase Rv2212 from Mycobacterium tuberculosis H37Rv (2006), FEBS J., 273, 4219-4228.
[Linder 2007] Linder, J.U.; Bruder, S.; Schultz, A.; Schultz, J.E. Changes in purine specificity in tandem GAF chimeras from cyanobacterial cyaB1 adenylate cyclase and rat phosphodiesterase 2 (2007), FEBS J., 274, 1514-1523.
[Shenoy 2006] Shenoy, A.R.; Visweswariah, S.S. Mycobacterial adenylyl cyclases: biochemical diversity and structural plasticity (2006), FEBS Lett., 580, 3344-3352.
[Ortiz-Capisano 2007a] Ortiz-Capisano, M.C.; Ortiz, P.A.; Harding, P.; Garvin, J.L.; Beierwaltes, W.H. Decreased intracellular calcium stimulates renin release via calcium-inhibitable adenylyl cyclase (2007), Hypertension, 49, 162-169.
[Ortiz-Capisano 2007b] Ortiz-Capisano, M.C.; Ortiz, P.A.; Harding, P.; Garvin, J.L.; Beierwaltes, W.H. Adenylyl cyclase isoform v mediates renin release from juxtaglomerular cells (2007), Hypertension, 49, 618-624.
[Chapman 2007] Chapman, K.E.; Duggan, P.S.; Billington, N.A.; Adams, D.G. Mutation at different sites in the Nostoc punctiforme cyaC gene, encoding the multiple domain enzyme adenylate cyclase, results in different levels of infection of the host plant Blasia pusilla (2007), J. Bacteriol., 190, 1843-1847.
[Gallagher 2006] Gallagher, D.T.; Smith, N.N.; Kim, S.K.; Heroux, A.; Robinson, H.; Reddy, P.T. Structure of the class IV adenylyl cyclase reveals a novel fold (2006), J. Mol. Biol., 362, 114-122.
[Findeisen 2007] Findeisen, F.; Linder, J.U.; Schultz, A.; Schultz, J.E.; Bruegger, B.; Wieland, F.; Sinning, I.; Tews, I. The structure of the regulatory domain of the adenylyl cyclase Rv1264 from Mycobacterium tuberculosis with bound oleic acid (2007), J. Mol. Biol., 369, 1282-1295.
[Wachten 2006] Wachten, S.; Schlenstedt, J.; Gauss, R.; Baumann, A. Molecular identification and functional characterization of an adenylyl cyclase from the honeybee (2006), J. Neurochem., 96, 1580-1590.
[Nawoschik 2007] Nawoschik, S.P.; Olsen, M.; Smith, D.L.; Khawaja, X. Stable expression of adenylyl cyclase 2 leads to the functional rescue of human 5-HT6 receptor in a CHODUKX cell line (2007), J. Pharmacol. Toxicol. Methods, 55, 323-331.
[Watts 2007] Watts, V.J. Adenylyl cyclase isoforms as novel therapeutic targets: an exciting example of excitotoxicity neuroprotection (2007), Mol. Interv., 7, 70-73.
[Mou 2006] Mou, T.C.; Gille, A.; Suryanarayana, S.; Richter, M.; Seifert, R.; Sprang, S.R. Broad specificity of mammalian adenylyl cyclase for interaction with 2,3-substituted purine- and pyrimidine nucleotide inhibitors (2006), Mol. Pharmacol., 70, 878-886.
[Goettle 2007] Goettle, M.; Dove, S.; Steindel, P.; Shen, Y.; Tang, W.J.; Geduhn, J.; Koenig, B.; Seifert, R. Molecular analysis of the interaction of Bordetella pertussis adenylyl cyclase with fluorescent nucleotides (2007), Mol. Pharmacol., 72, 526-535.
[Antoni 2006] Antoni, F.A.; Wiegand, U.K.; Black, J.; Simpson, J. Cellular localisation of adenylyl cyclase: a post-genome perspective (2006), Neurochem. Res., 31, 287-295.
[Conti 2007] Conti, A.C.; Maas, J.W.; Muglia, L.M.; Dave, B.A.; Vogt, S.K.; Tran, T.T.; Rayhel, E.J.; Muglia, L.J. Distinct regional and subcellular localization of adenylyl cyclases type 1 and 8 in mouse brain (2007), Neuroscience, 146, 713-729.
[Kim 2006] Kim, K.S.; Lee, K.W.; Lee, K.W.; Im, J.Y.; Yoo, J.Y.; Kim, S.W.; Lee, J.K.; Nestler, E.J.; Han, P.L. Adenylyl cyclase type 5 (AC5) is an essential mediator of morphine action (2006), Proc. Natl. Acad. Sci. USA, 103, 3908-3913.
[Sinha 2007] Sinha, S.C.; Sprang, S.R. Structure, mechanism, regulation and evolution of class III nucleotidyl cyclases (2007), Rev. Physiol. Biochem. Pharmacol., 157, 105-140.
[Spangler 2008] Spangler, C.M.; Spangler, C.; Goettle, M.; Shen, Y.; Tang, W.J.; Seifert, R.; Schaeferling, M. A fluorimetric assay for real-time monitoring of adenylyl cyclase activity based on terbium norfloxacin (2008), Anal. Biochem., 381, 86-93.
[Linder 2008] Linder, J.U. Structure-function relationships in Escherichia coli adenylate cyclase (2008), Biochem. J., 415, 449-454.
[Zachariou 2008] Zachariou, V.; Liu, R.; LaPlant, Q.; Xiao, G.; Renthal, W.; Chan, G.C.; Storm, D.R.; Aghajanian, G.; Nestler, E.J. Distinct roles of adenylyl cyclases 1 and 8 in opiate dependence: behavioral, electrophysiological, and molecular studies (2008), Biol. Psychiatry, 63, 1013-1021.
[Krishnan 2008] Krishnan, V.; Graham, A.; Mazei-Robison, M.S.; Lagace, D.C.; Kim, K.S.; Birnbaum, S.; Eisch, A.J.; Han, P.L.; Storm, D.R.; Zachariou, V.; Nestler, E.J. Calcium-sensitive adenylyl cyclases in depression and anxiety: behavioral and biochemical consequences of isoform targeting (2008), Biol. Psychiatry, 64, 336-343.
[Xu 2008] Xu, X.L.; Lee, R.T.; Fang, H.M.; Wang, Y.M.; Li, R.; Zou, H.; Zhu, Y.; Wang, Y. Bacterial peptidoglycan triggers Candida albicans hyphal growth by directly activating the adenylyl cyclase Cyr1p (2008), Cell Host Microbe, 4, 28-39.
[Baragli 2008] Baragli, A.; Grieco, M.L.; Trieu, P.; Villeneuve, L.R.; Hebert, T.E. Heterodimers of adenylyl cyclases 2 and 5 show enhanced functional responses in the presence of Galpha s (2008), Cell. Signal., 20, 480-492.
[Vatner 2009] Vatner, S.F.; Yan, L.; Ishikawa, Y.; Vatner, D.E.; Sadoshima, J. Adenylyl cyclase type 5 disruption prolongs longevity and protects the heart against stress (2009), Circ. J., 73, 195-200.
[Ueno 2008] Ueno, K.; Kidokoro, Y. Adenylyl cyclase encoded by AC78C participates in sugar perception in Drosophila melanogaster (2008), Eur. J. Neurosci., 28, 1956-1966.
[Ohnishi 2008] Ohnishi, H.; Miyake, M.; Kamitani, S.; Horiguchi, Y. The morphological changes in cultured cells caused by Bordetella pertussis adenylate cyclase toxin (2008), FEMS Microbiol. Lett., 279, 174-179.
[Kamerewerd 2008] Kamerewerd, J.; Jansson, M.; Nowrousian, M.; Poeggeler, S.; Kueck, U. Three alpha-subunits of heterotrimeric G proteins and an adenylyl cyclase have distinct roles in fruiting body development in the homothallic fungus Sordaria macrospora (2008), Genetics, 180, 191-206.
[Paccani 2008] Paccani, S.R.; Dal Molin, F.; Benagiano, M.; Ladant, D.; DElios, M.M.; Montecucco, C.; Baldari, C.T. Suppression of T-lymphocyte activation and chemotaxis by the adenylate cyclase toxin of Bordetella pertussis (2008), Infect. Immun., 76, 2822-2832.
[Lai 2008] Lai, N.C.; Tang, T.; Gao, M.H.; Saito, M.; Takahashi, T.; Roth, D.M.; Hammond, H.K. Activation of cardiac adenylyl cyclase expression increases function of the failing ischemic heart in mice (2008), J. Am. Coll. Cardiol., 51, 1490-1497.
[Buboltz 2008] Buboltz, A.M.; Nicholson, T.L.; Parette, M.R.; Hester, S.E.; Parkhill, J.; Harvill, E.T. Replacement of adenylate cyclase toxin in a lineage of Bordetella bronchiseptica (2008), J. Bacteriol., 190, 5502-5511.
[Jiang 2008] Jiang, L.I.; Collins, J.; Davis, R.; Fraser, I.D.; Sternweis, P.C. Regulation of cAMP responses by the G12/13 pathway converges on adenylyl cyclase VII (2008), J. Biol. Chem., 283, 23429-23439.
[Guo 2008] Guo, Q.; Jureller, J.E.; Warren, J.T.; Solomaha, E.; Florian, J.; Tang, W.J. Protein-protein docking and analysis reveal that two homologous bacterial adenylyl cyclase toxins interact with calmodulin differently (2008), J. Biol. Chem., 283, 23836-23845.
[Gao 2008a] Gao, M.H.; Tang, T.; Guo, T.; Miyanohara, A.; Yajima, T.; Pestonjamasp, K.; Feramisco, J.R.; Hammond, H.K. Adenylyl cyclase type VI increases Akt activity and phospholamban phosphorylation in cardiac myocytes (2008), J. Biol. Chem., 283, 33527-33535.
[Sakihama 2008] Sakihama, T.; Masuda, K.; Sato, T.; Doi, T.; Kodama, T.; Hamakubo, T. Functional reconstitution of G-protein-coupled receptor-mediated adenylyl cyclase activation by a baculoviral co-display system (2008), J. Biotechnol., 135, 28-33.
[Kamanova 2008] Kamanova, J.; Kofronova, O.; Masin, J.; Genth, H.; Vojtova, J.; Linhartova, I.; Benada, O.; Just, I.; Sebo, P. Adenylate cyclase toxin subverts phagocyte function by RhoA inhibition and unproductive ruffling (2008), J. Immunol., 181, 5587-5597.
[Schlicker 2008] Schlicker, C.; Rauch, A.; Hess, K.C.; Kachholz, B.; Levin, L.R.; Buck, J.; Steegborn, C. Structure-based development of novel adenylyl cyclase inhibitors (2008), J. Med. Chem., 51, 4456-4464.
[Kim 2008] Kim, K.S.; Lee, K.W.; Baek, I.S.; Lim, C.M.; Krishnan, V.; Lee, J.K.; Nestler, E.J.; Han, P.L. Adenylyl cyclase-5 activity in the nucleus accumbens regulates anxiety-related behavior (2008), J. Neurochem., 107, 105-115.
[Wang 2008] Wang, H.; Wu, L.J.; Zhang, F.; Zhuo, M. Roles of calcium-stimulated adenylyl cyclase and calmodulin-dependent protein kinase IV in the regulation of FMRP by group I metabotropic glutamate receptors (2008), J. Neurosci., 28, 4385-4397.
[Zhang 2008] Zhang, M.; Moon, C.; Chan, G.C.; Yang, L.; Zheng, F.; Conti, A.C.; Muglia, L.; Muglia, L.J.; Storm, D.R.; Wang, H. Ca-stimulated type 8 adenylyl cyclase is required for rapid acquisition of novel spatial information and for working/episodic-like memory (2008), J. Neurosci., 28, 4736-4744.
[Moulder 2008] Moulder, K.L.; Jiang, X.; Chang, C.; Taylor, A.A.; Benz, A.M.; Conti, A.C.; Muglia, L.J.; Mennerick, S. A specific role for Ca2+-dependent adenylyl cyclases in recovery from adaptive presynaptic silencing (2008), J. Neurosci., 28, 5159-5168.
[Lomovatskaya 2008] Lomovatskaya, L.A.; Romanenko, A.S.; Filinova, N.V. Plant adenylate cyclases (2008), J. Recept. Signal Transduct. Res., 28, 531-542.
[Cheung 2009] Cheung, G.Y.; Kelly, S.M.; Jess, T.J.; Prior, S.; Price, N.C.; Parton, R.; Coote, J.G. Functional and structural studies on different forms of the adenylate cyclase toxin of Bordetella pertussis (2009), Microb. Pathog., 46, 36-42.
[Martin 2009] Martin, A.C.; Willoughby, D.; Ciruela, A.; Ayling, L.J.; Pagano, M.; Wachten, S.; Tengholm, A.; Cooper, D.M. Capacitative Ca2+ entry via Orai1 and STIM1 regulates adenylyl cyclase type 8 (2009), Mol. Pharmacol., 75, 830-842.
[Sadana 2009] Sadana, R.; Dessauer, C.W. Physiological roles for G protein-regulated adenylyl cyclase isoforms: insights from knockout and overexpression studies (2009), Neurosignals, 17, 5-22.
[Strait 2010] Strait, K.A.; Stricklett, P.K.; Chapman, M.; Kohan, D.E. Characterization of vasopressin-responsive collecting duct adenylyl cyclases in the mouse (2010), Am. J. Physiol. Renal Physiol., 298, F859-F867.
[Guo 2009] Guo, Y.L.; Mayer, H.; Vollmer, W.; Dittrich, D.; Sander, P.; Schultz, A.; Schultz, J.E. Polyphosphates from Mycobacterium bovis--potent inhibitors of class III adenylate cyclases (2009), FEBS J., 276, 1094-1103.
[Moen 2010] Moen, S.T.; Blumentritt, C.A.; Slater, T.M.; Patel, S.D.; Tutt, C.B.; Estrella-Jimenez, M.E.; Pawlik, J.; Sower, L.; Popov, V.L.; Schein, C.H.; Gilbertson, S.R.; Peterson, J.W.; Torres, A.G. Testing the efficacy and toxicity of adenylyl cyclase inhibitors against enteric pathogens using in vitro and in vivo models of infection (2010), Infect. Immun., 78, 1740-1749.
[Macdougall 2009] Macdougall, D.A.; Wachten, S.; Ciruela, A.; Sinz, A.; Cooper, D.M. Separate elements within a single IQ-like motif in adenylyl cyclase type 8 impart Ca2+/calmodulin binding and autoinhibition (2009), J. Biol. Chem., 284, 15573-15588.
[Sotomayor Perez 2010] Sotomayor Perez, A.C.; Karst, J.C.; Davi, M.; Guijarro, J.I.; Ladant, D.; Chenal, A. Characterization of the regions involved in the calcium-induced folding of the intrinsically disordered RTX motifs from the Bordetella pertussis adenylate cyclase toxin (2010), J. Mol. Biol., 397, 534-549.
[Suryanarayana 2009] Suryanarayana, S.; Goettle, M.; Huebner, M.; Gille, A.; Mou, T.C.; Sprang, S.R.; Richter, M.; Seifert, R. Differential inhibition of various adenylyl cyclase isoforms and soluble guanylyl cyclase by 2,3-O-(2,4,6-trinitrophenyl)-substituted nucleoside 5-triphosphates (2009), J. Pharmacol. Exp. Ther., 330, 687-695.
[Werthmann 2009] Werthmann, R.C.; von Hayn, K.; Nikolaev, V.O.; Lohse, M.J.; Buenemann, M. Real-time monitoring of cAMP levels in living endothelial cells: thrombin transiently inhibits adenylyl cyclase 6 (2009), J. Physiol., 587, 4091-4104.
[Mato 2010] Mato, S.; Vidal, R.; Castro, E.; Diaz, A.; Pazos, A.; Valdizan, E.M. Long-term fluoxetine treatment modulates cannabinoid type 1 receptor-mediated inhibition of adenylyl cyclase in the rat prefrontal cortex through 5-hydroxytryptamine 1A receptor-dependent mechanisms (2010), Mol. Pharmacol., 77, 424-434.
[Tupal 2010] Tupal, S.; Faingold, C. Inhibition of adenylyl cyclase in amygdala blocks the effect of audiogenic seizure kindling in genetically epilepsy-prone rats (2010), Neuropharmacology, 59, 107-111.
[Jolivel 2009] Jolivel, V.; Basille, M.; Aubert, N.; de Jouffrey, S.; Ancian, P.; Le Bigot, J.F.; Noack, P.; Massonneau, M.; Fournier, A.; Vaudry, H.; Gonzalez, B.J.; Vaudry, D. Distribution and functional characterization of pituitary adenylate cyclase-activating polypeptide receptors in the brain of non-human primates (2009), Neuroscience, 160, 434-451.
[Rotte 2009] Rotte, C.; Krach, C.; Balfanz, S.; Baumann, A.; Walz, B.; Blenau, W. Molecular characterization and localization of the first tyramine receptor of the American cockroach (Periplaneta americana) (2009), Neuroscience, 162, 1120-1133.
[Taylor 2010] Taylor, M.; Grundt, P.; Griffin, S.A.; Newman, A.H.; Luedtke, R.R. Dopamine D3 receptor selective ligands with varying intrinsic efficacies at adenylyl cyclase inhibition and mitogenic signaling pathways (2010), Synapse, 64, 251-266.
[Hasanuzzaman 2010] Hasanuzzaman, M.; Yoshimura, M. Effects of straight chain alcohols on specific isoforms of adenylyl cyclase (2010), Alcohol. Clin. Exp. Res., 34, 743-749.
[Blount 2010] Blount, M. A timely characterization of vasopressin-sensitive adenylyl cyclase isoforms in the mouse inner medullary collecting duct (2010), Am. J. Physiol., 298, F857-F858.
[Sugano 2011] Sugano, Y.; Lai, N.C.; Gao, M.H.; Firth, A.L.; Yuan, J.X.; Lew, W.Y.; Hammond, H.K. Activated expression of cardiac adenylyl cyclase 6 reduces dilation and dysfunction of the pressure-overloaded heart (2011), Biochem. Biophys. Res. Commun., 405, 349-355.
[Derkach 2010] Derkach, K.; Shpakov, A.; Uspenskaya, Z.; Yudin, A. Functional characteristics of calcium-sensitive adenylyl cyclase of the infusorian Tetrahymena pyriformis (2010), Cell Tissue Biol., 4, 587-593.
[Fuss 2010] Fuss, N.; Mujagic, S.; Erber, J.; Wachten, S.; Baumann, A. Biochemical properties of heterologously expressed and native adenylyl cyclases from the honeybee brain (Apis mellifera L.) (2010), Insect Biochem. Mol. Biol., 40, 573-580.
[Stierl 2011] Stierl, M.; Stumpf, P.; Udwari, D.; Gueta, R.; Hagedorn, R.; Losi, A.; Gaertner, W.; Petereit, L.; Efetova, M.; Schwarzel, M.; Oertner, T.G.; Nagel, G.; Hegemann, P. Light modulation of cellular cAMP by a small bacterial photoactivated adenylyl cyclase, bPAC, of the soil bacterium Beggiatoa (2011), J. Biol. Chem., 286, 1181-1188.
[Gallagher 2011] Gallagher, D.T.; Kim, S.K.; Robinson, H.; Reddy, P.T. Active-site structure of class IV adenylyl cyclase and transphyletic mechanism (2011), J. Mol. Biol., 405, 787-803.
[Geduhn 2011] Geduhn, J.; Dove, S.; Shen, Y.; Tang, W.J.; Koenig, B.; Seifert, R. Bis-halogen-anthraniloyl-substituted nucleoside 5-triphosphates as potent and selective inhibitors of Bordetella pertussis adenylyl cyclase toxin (2011), J. Pharmacol. Exp. Ther., 336, 104-115.
[Fulcher 2010] Fulcher, N.B.; Holliday, P.M.; Klem, E.; Cann, M.J.; Wolfgang, M.C. The Pseudomonas aeruginosa Chp chemosensory system regulates intracellular cAMP levels by modulating adenylate cyclase activity (2010), Mol. Microbiol., 76, 889-904.
[Gao 2011] Gao, M.H.; Tang, T.; Lai, N.C.; Miyanohara, A.; Guo, T.; Tang, R.; Firth, A.L.; Yuan, J.X.; Hammond, H.K. Beneficial effects of adenylyl cyclase type 6 (AC6) expression persist using a catalytically inactive AC6 mutant (2011), Mol. Pharmacol., 79, 381-388.
[Erdorf 2011] Erdorf, M.; Seifert, R. Pharmacological characterization of adenylyl cyclase isoforms in rabbit kidney membranes (2011), Naunyn Schmiedebergs Arch. Pharmacol., 383, 357-372.
[Pinto 2011] Pinto, C.; Lushington, G.H.; Richter, M.; Gille, A.; Geduhn, J.; Koenig, B.; Mou, T.C.; Sprang, S.R.; Seifert, R. Structure-activity relationships for the interactions of 2'- and 3'-(O)-(N-methyl)anthraniloyl-substituted purine and pyrimidine nucleotides with mammalian adenylyl cyclases (2011), Biochem. Pharmacol., 82, 358-370.
[Heindorff 2012] Heindorff, K.; Blenau, W.; Walz, B.; Baumann, O. Characterization of a Ca2+/calmodulin-dependent AC1 adenylyl cyclase in a non-neuronal tissue, the blowfly salivary gland (2012), Cell Calcium, 52, 103-112.
[Balfanz 2012] Balfanz, S.; Ehling, P.; Wachten, S.; Jordan, N.; Erber, J.; Mujagic, S.; Baumann, A. Functional characterization of transmembrane adenylyl cyclases from the honeybee brain (2012), Insect Biochem. Mol. Biol., 42, 435-445.
[Selwa 2014] Selwa, E.; Davi, M.; Chenal, A.; Sotomayor-Perez, A.C.; Ladant, D.; Malliavin, T.E. Allosteric activation of Bordetella pertussis adenylyl cyclase by calmodulin: molecular dynamics and mutagenesis studies (2014), J. Biol. Chem., 289, 21131-21141.
[Nikolic 2013] Nikolic, I.; Mitrovic, M.; Zelen, I.; Zaric, M.; Kastratovic, T.; Stanojevic, M.; Nenadovic, M.; Stojanovic, T. Inhibitory role of monovalent ions on rat brain cortex adenylyl cyclase activity (2013), J. Enzyme Inhib. Med. Chem., 28, 1061-1066.
[Topal 2012] Topal, H.; Fulcher, N.B.; Bitterman, J.; Salazar, E.; Buck, J.; Levin, L.R.; Cann, M.J.; Wolfgang, M.C.; Steegborn, C. Crystal structure and regulation mechanisms of the CyaB adenylyl cyclase from the human pathogen Pseudomonas aeruginosa (2012), J. Mol. Biol., 416, 271-286.
[Salazar 2012] Salazar, E.; Bank, E.M.; Ramsey, N.; Hess, K.C.; Deitsch, K.W.; Levin, L.R.; Buck, J. Characterization of Plasmodium falciparum adenylyl cyclase-beta and its role in erythrocytic stage parasites (2012), PLoS ONE, 7, e39769.
[Barott 2013] Barott, K.L.; Helman, Y.; Haramaty, L.; Barron, M.E.; Hess, K.C.; Buck, J.; Levin, L.R.; Tresguerres, M. High adenylyl cyclase activity and in vivo cAMP fluctuations in corals suggest central physiological role (2013), Sci. Rep., 3, 1379.
[Lindner 2017] Lindner, R.; Hartmann, E.; Tarnawski, M.; Winkler, A.; Frey, D.; Reinstein, J.; Meinhart, A.; Schlichting, I. Photoactivation mechanism of a bacterial light-regulated adenylyl cyclase (2017), J. Mol. Biol., 429, 1336-1351 .
[Ohki 2016] Ohki, M.; Sugiyama, K.; Kawai, F.; Tanaka, H.; Nihei, Y.; Unzai, S.; Takebe, M.; Matsunaga, S.; Adachi, S.; Shibayama, N.; Zhou, Z.; Koyama, R.; Ikegaya, Y.; Takahashi, T.; Tame, J.R.; Iseki, M.; Park, S.Y. Structural insight into photoactivation of an adenylate cyclase from a photosynthetic cyanobacterium (2016), Proc. Natl. Acad. Sci. USA, 113, 6659-6664 .
[Zhou 2016] Zhou, Z.; Tanaka, K.; Matsunaga, S.; Iseki, M.; Watanabe, M.; Matsuki, N.; Ikegaya, Y.; Koyama, R. Photoactivated adenylyl cyclase (PAC) reveals novel mechanisms underlying cAMP-dependent axonal morphogenesis (2016), Sci. Rep., 5, 19679 .